Pathway figure: Alzheimer’s disease pathway from the KEGG database
Paper: Semiquantitative proteomic analysis of human hippocampal tissues from Alzheimer’s disease and age-matched control brains. Ilijana Begcevic, et al. Clin Proteomics. 2013;10(1):5-5. PMC3648498, F3
Candidate Homo sapiens genes, from OCR of the figure and alias matching: APP, NCSTN, IDE, LPL, BAD, CASP9, CASP3, FADD, BID, SNCA, AGER, CASP12, ATF6, TNF, CASP7

Caption: Alzheimer’s disease pathway from the KEGG database. AD pathway (hsa05010) presents the up-regulated (marked in red) and down regulated (marked in green) proteins identified in the current proteomic study. Proteins involved in beta-amyloid aggregation, calcium signalling pathway and mitochondrial dysfunction are identified as significantly up-regulated by spectral counting methods.
